Text mining of the figure suggests these Homo sapiens genes: CDH2, MMP2, MMP21, MMP1, ATF2, CEBPZ, MMP14, MMP11, MMP12, MMP20, OPN1LW, MMP13, CREB3, CREB1, CREB3L4, ATF1, CREB3L2, CREB3L1, CREB5, MMP24, MMP23B, CREM, MMP15, MMP16, MMP7, MMP8, MMP9, CREB3L3, MMP25, MMP28, MMP17, MMP19, MMP10, MMP3, MMP27

Caption: Summary of potential mechanism by which altered OC nAChR activity may drive structural and functional changes observed in cochleae of α9 null mice. N-Cadherin is cleaved first by ADAM10, a metaloprotease enzyme, to generate an N-term fragment of N-Cadherin. Following MMP cleavage, the γ-secretase/PS1 complex cleaves the C-terminal fragment (CTF) to release the CTF2 fragment into the cytoplasm. CTF2 has been shown to be proteolytically cleaved by calcium-activated calpain, but if intact can also bind CREB-binding protein, where the entire complex is then ubiquitinated and sent for proteosomal degradation. Loss of CBP via this pathway would alter CREB-associated transcriptional activity. In α9 nAChR subunit null mice, less calcium enters the hair cells as a result of loss of ACh-inducible activity (dashed lines below nAChR complex). This would result in a loss of calcium-induced calcium release (CICR) from the subsynaptic cistern, and a decrease in calpain activity. The result would be an accumulation of CTF2 upon the normal γ-secretase activity acting on the over expressed levels of N-Cadherin (thick solid arrow). Accumulated CTF2 in the null mice binds a greater proportion of CBP, sending it off for degradation and at the same time inhibiting translocation of normal levels of CBP into the nucleus. Hyperactivity of the α9KI channel may induce greater calpain activity as a result of excessive calcium signaling, resulting in a greater proportion of CTF2 degradation in adults before it binds to CBP. Thus, CBP levels may be higher in adults, reflecting the early stage innervation of the α9 nulls in which exuberant contacts were observed between the OC fibers and the OHCs, and potentially explaining the hyper-innervation demonstrated in . Dashed lines with arrows represents downregulated pathways; thin lines with arrows represents normally active pathways; thick lines with arrows represents upregulated overactive pathways; black elements represents downregulated or missing proteins (e.g. α9 nAChR subunit, CBP); gray elements represents upregulated proteins.
Paper: Activity of nAChRs Containing α9 Subunits Modulates Synapse Stabilization via Bidirectional Signaling Programs. Vidya Murthy, et al. Dev Neurobiol. ;69(14):931. PMC2819290, Figure 8
Pathway figure: Summary of potential mechanism by which altered OC nAChR activity may drive structural and functional changes observed in cochleae of A9 null mice
